Fbxo28: innate immunity interactions
Curated in InnateDB. Organism: Mus musculus.

- Complex of 291 interactors (physical association; G3bp1 rna, Mug1 rna, Sepsecs rna, Kif24 rna, Rtn3 rna, Tmem210 rna, Bpifb5 rna, Bcas1 rna, Mamld1 rna, 4933411K16Rik rna, Mfge8 rna, Tead3 rna, Cope rna, P4htm rna, Dnttip1 rna, Rab11fip2 rna, Dnajc10 rna, Src rna, Fbxo28 rna, Fstl4 rna, Mrpl15 rna, Zc3h10 rna, Mob3b rna, Mt4 rna, Bdkrb1 rna, Hmox1 rna, 6030452D12Rik rna, Ubr3 rna, Ikbke rna, Ctnna1 rna, Dcaf7 rna, Kndc1 rna, Camk1g rna, Dcaf5 rna, Hira rna, Ranbp2 rna, Kpnb1 rna, Mink1 rna, BC025446 rna, 1700019G17Rik rna, Ddx17 rna, Taar9 rna, Pgf rna, Mapk8ip2 rna, Rps2 rna, Slc25a4 rna, Chid1 rna, Slc25a1 rna, Pycrl rna, Tmprss3 rna, Gm6460 rna, Draxin rna, Tnxb rna, Fus rna, Rangap1 rna, Stk17b rna, Gtpbp6 rna, Fgfr4 rna, Miox rna, 2310061C15Rik rna, Tnrc6c rna, Nlrc5 rna, Epn1 rna, Dlst rna, Neu1 rna, Asb13 rna, Rere rna, Luc7l2 rna, Srsf1 rna, Ccnc rna, Ebf4 rna, Chd4 rna, Mknk2 rna, Hadh rna, Scarf2 rna, 2310036O22Rik rna, Acsf2 rna, Cxcr4 rna, Ddi2 rna, Mtch2 rna, Zfp692 rna, Ifngr2 rna, March6 rna, Rundc3a rna, Snhg3 rna, Kpna2 rna, Sox15 rna, BC005537 rna, Hdac10 rna, Pcsk7 rna, Npm3 rna, Pfkl rna, Gabarap rna, Serpina10 rna, Ddx51 rna, Sdk2 rna, Csnk1g2 rna, Pi4ka rna, Rnf115 rna, Sumo3 rna, Gnpat rna, Masp2 rna, Tbrg4 rna, Vamp2 rna, Sdf2l1 rna, Alg9 rna, Cth rna, Parvg rna, Tssk5 rna, Sh3rf1 rna, Zranb2 rna, Sec24c rna, Recql5 rna, Psmd6 rna, Parl rna, Rsl24d1 rna, Rnf5 rna, Mdn1 rna, Rab4b rna, Rexo1 rna, Thumpd3 rna, Atp13a2 rna, Pou2af1 rna, Timm23 rna, Chd3 rna, Tmbim6 rna, Ifrd2 rna, Srsf5 rna, Gnas rna, Smg5 rna, Hnrnpab rna, Mal rna, Pex19 rna, Srpr rna, Rnf4 rna, Olfr1163 rna, Traf2 rna, Bap1 rna, Aspa rna, Shisa5 rna, Acaca rna, Ddx50 rna, Olfr684 rna, Rbx1 rna, Coq6 rna, Dtnb rna, Eif4g1 rna, Morc2a rna, Opn5 rna, Anapc2 rna, Lrrc33 rna, Rabggtb rna, Pdia6 rna, Tcf3 rna, Glt8d1 rna, Wdr61 rna, Inhbb rna, Adnp2 rna, Ilf3 rna, Ubp1 rna, Ranbp3 rna, R3hdm1 rna, Mcm7 rna, Xrn2 rna, Hiat1 rna, Mcm4 rna, Pa2g4 rna, P2rx4 rna, Dand5 rna, Slc29a1 rna, Elovl1 rna, Ccna2 rna, Rbm38 rna, Dtymk rna, Appbp2 rna, ORF61 rna, Mef2d rna, Mkrn1 rna, Tkt rna, Ddx49 rna, Dgkz rna, Amy1 rna, Nat10 rna, Ankzf1 rna, Cabin1 rna, Ptp4a2 rna, Lactb2 rna, Pml rna, Imp3 rna, Polr2d rna, Bst2 rna, Emd rna, 2010204K13Rik rna, D4Wsu53e rna, Lrrc71 rna, Rcl1 rna, Arhgap23 rna, Ahcy rna, Bhlhe40 rna, Cyb5r1 rna, Bag3 rna, Ivns1abp rna, Lphn1 rna, Ak2 rna, Spcs3 rna, Tug1 rna, Nedd8 rna, B4galt1 rna, Pitpnm2 rna, 2410001C21Rik rna, Actc1 rna, Rasal1 rna, Rnf123 rna, TDPOZ1 rna, 1300001I01Rik rna, Xrcc6bp1 rna, Rer1 rna, Cyb5b rna, Pcnp rna, Stmn1 rna, Nup62 rna, Gna11 rna, Ncapd2 rna, Dpp7 rna, Vipas39 rna, Arfgap1 rna, Cd72 rna, Mll2 rna, Klhdc2 rna, Mll3 rna, Rmnd1 rna, 2810008D09Rik rna, Wdr77 rna, Slc35c2 rna, Tlk2 rna, Pdcd6 rna, Irf3 rna, Rgl2 rna, Rrnad1 rna, Clk1 rna, BC005624 rna, Zcchc17 rna, Fermt3 rna, Dync1li1 rna, Ing4 rna, Ace rna, Mettl22 rna, Tef rna, Dnaja3 rna, Pafah1b3 rna, Pdcd11 rna, Atp2a1 rna, Sall1 rna, Ctsa rna, Atg4d rna, Rbm6 rna, Slc25a12 rna, Psmb7 rna, Dctn2 rna, Ino80 rna, Chtop rna, Fbxl3 rna, Bmi1 rna, Csnk1d rna, Arl1 rna, Clcn4-2 rna, Tuba3a rna, Oxct1 rna, Trim25 rna, Tbc1d23 rna, Pnp rna, Mbtd1 rna, Trim11 rna, Akt3 rna, Kif1c rna, Prpsap1 rna, Smap2 rna, Larp1 rna, Olfr456 rna, Supt4h1 rna, Spata2 rna, Uhrf1bp1l rna, Sae1 rna). rna immunoprecipitation, B cell, spleen, PMID 23553835